# PHV
Type: peptide

Targets:
VPAC1 receptor [Vipr1] (agonist; pIC50 8.5; rat; PMID 9928018)
VPAC1 receptor [VIPR1] (agonist; pIC50 5.5; human; PMID 9928018)
VPAC2 receptor [VIPR2] (agonist; pIC50 8.0; human; PMID 9928018)
VPAC2 receptor [Vipr2] (agonist; pIC50 8.2; rat; PMID 9928018)